One subsystem of OptFlux repository model iTT548, a genome-scale metabolic model of an organism that the file does not name: 3 reactions and 5 genes.

1. 2-Hydroxybutyrate:NAD+ oxidoreductase, EC 1.1.1.27
   Nicotinamide adenine dinucleotide (NAD) + 2-Hydroxybutyrate -> Hydron + Nicotinamide adenine dinucleotide (NADH) + alpha-Ketobutyric acid  (cytoplasm)
   Genes: TTC0748

2. ATP:propanoate adenylyltransferase, EC 6.2.1.1
   Adenosine 5'-triphosphate (ATP) + Propanoate <-> Diphosphate + Propionyladenylate  (cytoplasm)
   Genes: TTC0884 or TTC0885 or TTC0886 or TTC0919

3. Propionyladenylate:CoA propionyltransferase, EC 6.2.1.1
   Coenzyme A (CoA) + Propionyladenylate <-> Adenosine 5'-monophosphate (AMP) + Propanoyl-CoA  (cytoplasm)
   Genes: TTC0884 or TTC0885 or TTC0886 or TTC0919

Genes: TTC0748, TTC0884, TTC0885, TTC0886, TTC0919

Subsystem: Propanoate metabolism